Curated chemical-gene interactions, Comparative Toxicogenomics Database (part 4 of 5)
Organism: Mus musculus

- qiangxin inhibits the reaction [[Doxorubicin affects ATP metabolic process] which results in decreased abundance of the compound], in Myocardium (PMID 36805482)
- [Radon affects ATP metabolic process] which results in decreased abundance of the compound, in Lung (PMID 33107683)
- Resveratrol inhibits the reaction [[Cadmium affects ATP metabolic process] which results in decreased abundance of the compound], in Kidney Tubules, Cell Line, Transformed, Mitochondria (PMID 28286268)
- [ripretinib affects ATP metabolic process] which results in decreased abundance of the compound, in Muscle Fibers, Skeletal, Cell Line, Intracellular Space (PMID 36933644)
- [Rosiglitazone affects ATP metabolic process] which results in increased abundance of the compound, in 3T3-L1 Cells, Adipocytes (PMID 32522588)
- [Rotenone affects ATP metabolic process] which results in decreased abundance of the compound, in Brain (PMID 31820278)
- [[Rotenone co-treated with IL4 protein] affects ATP metabolic process] which results in decreased abundance of the compound, in Neuroglia (PMID 32606391)
- [Rotenone results in decreased ATP metabolic process] which results in decreased chemical synthesis of the compound, in Liver, Hepatocytes, Cells, Cultured (PMID 31974165)
- Ru265 inhibits the reaction [[aristolochic acid I affects ATP metabolic process] which results in increased abundance of the compound], in Liver, Cell Line, Tumor, Intracellular Space (PMID 39426658)
- Ruthenium Red inhibits the reaction [tianhuang inhibits the reaction [[Dexamethasone affects ATP metabolic process] which results in decreased abundance of the compound]], in 3T3-L1 Cells, Adipocytes (PMID 37337224)
- [sarpogrelate co-treated with Carbidopa] inhibits the reaction [[Carbon Tetrachloride affects ATP metabolic process] which results in decreased abundance of the compound], in Liver (PMID 35202708)
- sarpogrelate inhibits the reaction [[Carbon Tetrachloride affects ATP metabolic process] which results in decreased abundance of the compound], in Liver (PMID 35202708)
- [Sertraline affects ATP metabolic process] which results in decreased abundance of the compound, in Embryo, Mammalian, Fibroblasts (PMID 33124469)
- [Silicon Dioxide affects ATP metabolic process] which results in decreased abundance of the compound, in Pulmonary Alveoli, Macrophages, Cell Line (PMID 34170461)
- [Silicon Dioxide affects ATP metabolic process] which results in decreased abundance of the compound, in Pulmonary Alveoli, Macrophages (PMID 34170461)
- [Silicon Dioxide affects ATP metabolic process] which results in decreased abundance of the compound, in Pulmonary Alveoli, Macrophages, Cells, Cultured (PMID 34170461)
- Sirolimus affects the reaction [[triethylene glycol dimethacrylate affects ATP metabolic process] which affects the abundance of the compound], in Odontoblasts, Cell Line (PMID 33684387)
- Sirolimus inhibits the reaction [[[manganese chloride results in increased abundance of Manganese] which affects ATP metabolic process] which results in decreased abundance of the compound], in Astrocytes, Cells, Cultured, Intracellular Space (PMID 31690173)
- SIRT3 protein affects the reaction [Resveratrol inhibits the reaction [[Cadmium affects ATP metabolic process] which results in decreased abundance of the compound]], in Kidney Tubules, Cell Line, Transformed, Mitochondria (PMID 28286268)
- [[sodium chromate(VI) results in increased abundance of chromium hexavalent ion] which results in increased ATP metabolic process] which results in decreased abundance of the compound, in Spermatogonia, Cell Line, Intracellular Space (PMID 35643323)
- [[Sodium Fluoride results in increased abundance of Fluorides] which affects ATP metabolic process] which results in decreased abundance of the compound, in Brain, Mitochondria (PMID 34780879)
- Soot inhibits the reaction [[Bleomycin results in increased ATP metabolic process] which results in decreased abundance of the compound], in Lung (PMID 31302203)
- [[Streptozocin co-treated with Dietary Fats] affects ATP metabolic process] which results in decreased abundance of the compound, in Epididymis, Adipose Tissue, White, Adipocytes (PMID 37337224)
- [syringic acid analog results in increased ATP metabolic process] which results in decreased abundance of the compound, in NIH 3T3 Cells, Cell Line, Transformed (PMID 34523043)
- [syringic acid analog results in increased ATP metabolic process] which results in decreased abundance of the compound, in Colon, Cell Line, Tumor (PMID 34523043)
- Taurine inhibits the reaction [[[lead acetate results in increased abundance of Lead] which affects ATP metabolic process] which results in decreased abundance of the compound], in Spermatozoa (PMID 36484981)
- Taurine inhibits the reaction [[manganese chloride results in increased ATP metabolic process] which results in decreased abundance of the compound], in Brain, Mitochondria (PMID 30152904)
- TFEB protein inhibits the reaction [[[manganese chloride results in increased abundance of Manganese] which affects ATP metabolic process] which results in decreased abundance of the compound], in Astrocytes, Cells, Cultured, Intracellular Space (PMID 31690173)
- tianhuang inhibits the reaction [[Dexamethasone affects ATP metabolic process] which results in decreased abundance of the compound], in 3T3-L1 Cells, Adipocytes (PMID 37337224)
- tianhuang inhibits the reaction [[[Streptozocin co-treated with Dietary Fats] affects ATP metabolic process] which results in decreased abundance of the compound], in Epididymis, Adipose Tissue, White, Adipocytes (PMID 37337224)
- [Tolvaptan affects ATP metabolic process] which results in decreased abundance of the compound, in Hepatocytes, Spheroids, Cellular (PMID 33022361)
- [tri-(2-chloroisopropyl)phosphate affects ATP metabolic process] which results in decreased abundance of the compound, in Leydig Cells, Cell Line, Tumor (PMID 36115506)
- [Triclosan affects ATP metabolic process] which results in decreased abundance of the compound, in Spermatocytes, Cell Line, Transformed (PMID 39002938)
- [triethylene glycol dimethacrylate affects ATP metabolic process] which affects the abundance of the compound, in Odontoblasts, Cell Line (PMID 33684387)
- [triethylene glycol dimethacrylate affects ATP metabolic process] which results in decreased abundance of the compound, in Dental Papilla, Cell Line (PMID 33689844)
- [triphenyl phosphate affects ATP metabolic process] which results in decreased abundance of the compound, in Spermatocytes, Cell Line (PMID 37149271)
- [tris(1,3-dichloro-2-propyl)phosphate affects ATP metabolic process] which results in decreased abundance of the compound, in Leydig Cells, Cell Line, Tumor (PMID 36115506)
- [Valproic Acid co-treated with coenzyme Q10] inhibits the reaction [[Benzene affects ATP metabolic process] which results in decreased abundance of the compound], in Blood, Leukocytes, Mononuclear (PMID 35090963)
- VDAC1 protein affects the reaction [[Sertraline affects ATP metabolic process] which results in decreased abundance of the compound], in Embryo, Mammalian, Fibroblasts (PMID 33124469)
- [[Vehicle Emissions results in increased abundance of Particulate Matter] which affects ATP metabolic process] which results in decreased abundance of the compound, in Myocytes, Cardiac, Cell Line, Intracellular Space (PMID 36246901)
- [[Vehicle Emissions results in increased abundance of Particulate Matter] which affects ATP metabolic process] which results in decreased abundance of the compound, in Testis, Epithelial Cells, Cell Line, Transformed (PMID 38768936)
- [Zinc Acetate results in increased abundance of Zinc] inhibits the reaction [[[lead acetate results in increased abundance of Lead] which affects ATP metabolic process] which results in decreased abundance of the compound], in Testis (PMID 34508822)
- ZM 241385 inhibits the reaction [[Rotenone affects ATP metabolic process] which results in decreased abundance of the compound], in Brain (PMID 31820278)
- [[P2RX7 results in increased susceptibility to the compound] which results in increased positive regulation of cAMP-dependent protein kinase activity] which results in increased autophagic cell death, in Colon, Cell Line, Tumor (PMID 23565201)
- [[P2RX7 results in increased susceptibility to the compound] which results in increased positive regulation of phosphatidylinositol 3-kinase signaling] which results in increased autophagic cell death, in Colon, Cell Line, Tumor (PMID 23565201)
- the compound affects calcium ion homeostasis, in Peritoneal Cavity, Macrophages, Cells, Cultured (PMID 23041292)
- Ivermectin affects the reaction [the compound affects calcium ion homeostasis], in Peritoneal Cavity, Macrophages, Cells, Cultured (PMID 23041292)
- the compound results in increased calcium-mediated signaling, in Microglia, Cell Line (PMID 21350800)
- [the compound co-treated with lipopolysaccharide, Escherichia coli O111 B4] results in increased cell death, in RAW 264.7 Cells (PMID 33929904)
- the compound deficiency results in increased cell death, in Thymus Gland, Tumor Cells, Cultured (PMID 8031150)
- the compound results in increased cell death, in Cerebellum, Astrocytes, Cells, Cultured (PMID 24101734)
- coomassie Brilliant Blue inhibits the reaction [the compound results in increased cell death], in Cerebellum, Astrocytes, Cells, Cultured (PMID 24101734)
- [lipopolysaccharide, Escherichia coli O111 B4 co-treated with the compound] results in increased cell death, in Bone Marrow, Macrophages, Cells, Cultured (PMID 36577999)
- lonidamine inhibits the reaction [[lipopolysaccharide, Escherichia coli O111 B4 co-treated with the compound] results in increased cell death], in Bone Marrow, Macrophages, Cells, Cultured (PMID 36577999)
- P2RX7 gene mutant form inhibits the reaction [the compound results in increased cell death], in Cerebellum, Astrocytes, Cells, Cultured (PMID 24101734)
- [[tert-Butylhydroperoxide results in increased abundance of Reactive Oxygen Species] which affects the degradation of the compound] which results in increased cell death, in Thymus Gland, Tumor Cells, Cultured (PMID 8031150)
- the compound results in decreased cell population proliferation, in Cerebellum, Astrocytes, Cells, Cultured (PMID 24101734)
- P2RX7 gene mutant form inhibits the reaction [the compound results in decreased cell population proliferation], in Cerebellum, Astrocytes, Cells, Cultured (PMID 24101734)
- 1-palmitoyl-2-lysophosphatidylcholine promotes the reaction [[the compound affects cellular calcium ion homeostasis] which results in increased import of Calcium], in Microglia, Cell Line, Transformed (PMID 17437542)
- 1-palmitoyl-2-lysophosphatidylcholine promotes the reaction [[the compound affects cellular calcium ion homeostasis] which results in increased import of Calcium], in Microglia, Cells, Cultured (PMID 17437542)
- [1-palmitoyl-2-lysophosphatidylcholine results in increased susceptibility to the compound] which affects cellular calcium ion homeostasis, in Microglia, Cell Line, Transformed (PMID 17437542)
- [1-palmitoyl-2-lysophosphatidylcholine results in increased susceptibility to the compound] which affects cellular calcium ion homeostasis, in Microglia, Cells, Cultured (PMID 17437542)
- [[1-palmitoyl-2-lysophosphatidylcholine results in increased susceptibility to the compound] which affects cellular calcium ion homeostasis] which results in increased import of Calcium, in Microglia, Cell Line, Transformed (PMID 17437542)
- [[1-palmitoyl-2-lysophosphatidylcholine results in increased susceptibility to the compound] which affects cellular calcium ion homeostasis] which results in increased import of Calcium, in Microglia, Cells, Cultured (PMID 17437542)
- 2',3'-dialdehyde ATP inhibits the reaction [1-palmitoyl-2-lysophosphatidylcholine promotes the reaction [[the compound affects cellular calcium ion homeostasis] which results in increased import of Calcium]], in Microglia, Cell Line, Transformed (PMID 17437542)
- 2-aminoethoxydiphenyl borate affects the reaction [the compound affects cellular calcium ion homeostasis], in Muscle Fibers, Skeletal, Cell Line (PMID 34453993)
- 2-aminoethoxydiphenyl borate affects the reaction [the compound affects cellular calcium ion homeostasis], in Myoblasts, Cell Line (PMID 34453993)
- the compound affects cellular calcium ion homeostasis, in Neurons, Cell Line, Tumor, Intracellular Space (PMID 26398720)
- the compound affects cellular calcium ion homeostasis, in Muscle Fibers, Skeletal, Cell Line (PMID 34453993)
- the compound affects cellular calcium ion homeostasis, in Myoblasts, Cell Line (PMID 34453993)
- the compound affects cellular calcium ion homeostasis, in Microglia, Cell Line, Transformed (PMID 17437542)
- the compound affects cellular calcium ion homeostasis, in Microglia, Cells, Cultured (PMID 17437542)
- [the compound affects cellular calcium ion homeostasis] which results in increased import of Calcium, in Microglia, Cell Line, Transformed (PMID 17437542)
- [the compound affects cellular calcium ion homeostasis] which results in increased import of Calcium, in Microglia, Cells, Cultured (PMID 17437542)
- [the compound results in increased activity of TRPC3 protein] which affects cellular calcium ion homeostasis, in HEK293 Cells (PMID 19289841)
- [[the compound results in increased activity of TRPC3 protein] which affects cellular calcium ion homeostasis] which results in increased abundance of Calcium, in HEK293 Cells, Intracellular Space (PMID 19289841)
- [the compound results in increased activity of TRPC5 protein] which affects cellular calcium ion homeostasis, in HEK293 Cells (PMID 19289841)
- [[the compound results in increased activity of TRPC5 protein] which affects cellular calcium ion homeostasis] which results in increased abundance of Calcium, in HEK293 Cells, Intracellular Space (PMID 19289841)
- [the compound results in increased activity of TRPC6 protein] which affects cellular calcium ion homeostasis, in HEK293 Cells (PMID 19289841)
- [[the compound results in increased activity of TRPC6 protein] which affects cellular calcium ion homeostasis] which results in increased abundance of Calcium, in HEK293 Cells, Intracellular Space (PMID 19289841)
- [the compound results in increased activity of TRPC7 protein] which affects cellular calcium ion homeostasis, in HEK293 Cells (PMID 19289841)
- [[the compound results in increased activity of TRPC7 protein] which affects cellular calcium ion homeostasis] which results in increased abundance of Calcium, in HEK293 Cells, Intracellular Space (PMID 19289841)
- coomassie Brilliant Blue inhibits the reaction [1-palmitoyl-2-lysophosphatidylcholine promotes the reaction [[the compound affects cellular calcium ion homeostasis] which results in increased import of Calcium]], in Microglia, Cell Line, Transformed (PMID 17437542)
- coomassie Brilliant Blue inhibits the reaction [1-palmitoyl-2-lysophosphatidylcholine promotes the reaction [[the compound affects cellular calcium ion homeostasis] which results in increased import of Calcium]], in Microglia, Cells, Cultured (PMID 17437542)
- ethyl-1-(4-(2*3*3-trichloroacrylamide)phenyl)-5-(trifluoromethyl)-1H-pyrazole-4-carboxylate inhibits the reaction [[[the compound results in increased activity of TRPC3 protein] which affects cellular calcium ion homeostasis] which results in increased abundance of Calcium], in HEK293 Cells, Intracellular Space (PMID 19289841)
- gadolinium chloride affects the reaction [[[1-palmitoyl-2-lysophosphatidylcholine results in increased susceptibility to the compound] which affects cellular calcium ion homeostasis] which results in increased import of Calcium], in Microglia, Cell Line, Transformed (PMID 17437542)
- gadolinium chloride affects the reaction [[the compound affects cellular calcium ion homeostasis] which results in increased import of Calcium], in Microglia, Cell Line, Transformed (PMID 17437542)
- lanthanum chloride affects the reaction [[[1-palmitoyl-2-lysophosphatidylcholine results in increased susceptibility to the compound] which affects cellular calcium ion homeostasis] which results in increased import of Calcium], in Microglia, Cell Line, Transformed (PMID 17437542)
- lanthanum chloride affects the reaction [[the compound affects cellular calcium ion homeostasis] which results in increased import of Calcium], in Microglia, Cell Line, Transformed (PMID 17437542)
- Ryanodine affects the reaction [the compound affects cellular calcium ion homeostasis], in Muscle Fibers, Skeletal, Cell Line (PMID 34453993)
- [Monensin results in decreased cellular hypotonic salinity response] which results in decreased secretion of the compound, in Bile Ducts, Epithelial Cells, Cell Line, Transformed (PMID 20827720)
- [[the compound results in increased activity of P2RX7 protein] which affects cellular nitric oxide homeostasis] which results in increased abundance of Nitric Oxide, in Microglia, Cell Line (PMID 23431238)
- AZ10606120 inhibits the reaction [[[the compound results in increased activity of P2RX7 protein] which affects cellular nitric oxide homeostasis] which results in increased abundance of Nitric Oxide], in Microglia, Cell Line (PMID 23431238)
- [Silicon results in decreased cellular respiration] which results in decreased abundance of the compound, in Lung (PMID 34252510)
- Thioctic Acid inhibits the reaction [[Silicon results in decreased cellular respiration] which results in decreased abundance of the compound], in Lung (PMID 34252510)
- the compound deficiency inhibits the reaction [TNF protein results in increased chloride transmembrane transport], in Hepatocytes, Cell Line (PMID 10783394)
- [Sodium Nitrite results in decreased energy homeostasis] which results in decreased abundance of the compound, in Oocytes (PMID 31476334)
- the compound results in decreased establishment of endothelial barrier, in Brain, Microvessels, Endothelial Cells, Cell Line, Transformed (PMID 32413421)
- [the compound results in decreased establishment of endothelial barrier] which results in increased uptake of fluorescein isothiocyanate dextran, in Brain, Microvessels, Endothelial Cells, Cell Line, Transformed (PMID 32413421)
- the compound results in increased gamma-aminobutyric acid secretion, neurotransmission, in Hippocampus (PMID 15640761)
- coomassie Brilliant Blue inhibits the reaction [the compound results in increased gamma-aminobutyric acid secretion, neurotransmission], in Hippocampus (PMID 15640761)
- P2RX7 protein affects the reaction [the compound results in increased gamma-aminobutyric acid secretion, neurotransmission], in Hippocampus (PMID 15640761)
- pyridoxal phosphate-6-azophenyl-2',4'-disulfonic acid inhibits the reaction [the compound results in increased gamma-aminobutyric acid secretion, neurotransmission], in Hippocampus (PMID 15640761)
- the compound results in increased glutamate secretion, neurotransmission, in Hippocampus (PMID 15640761)
- coomassie Brilliant Blue inhibits the reaction [the compound results in increased glutamate secretion, neurotransmission], in Hippocampus (PMID 15640761)
- P2RX7 protein affects the reaction [the compound results in increased glutamate secretion, neurotransmission], in Hippocampus (PMID 15640761)
- pyridoxal phosphate-6-azophenyl-2',4'-disulfonic acid inhibits the reaction [the compound results in increased glutamate secretion, neurotransmission], in Hippocampus (PMID 15640761)
- the compound promotes the reaction [Ovalbumin results in increased IgE immunoglobulin complex, circulating], in Serum (PMID 29545090)
- the compound results in increased import into cell, in Bone Marrow, Dendritic Cells, Cells, Cultured (PMID 26068648)
- the compound results in increased import into cell, in Bone Marrow, Macrophages, Cells, Cultured (PMID 26068648)
- Lipopolysaccharides affects the reaction [the compound results in increased import into cell], in Bone Marrow, Dendritic Cells, Cells, Cultured (PMID 26068648)
- [the compound co-treated with lipopolysaccharide, Escherichia coli O111 B4] results in increased inflammasome complex, in RAW 264.7 Cells (PMID 33929904)
- the compound promotes the reaction [Ovalbumin results in increased leukocyte migration involved in inflammatory response], in Lung, Eosinophils (PMID 29545090)
- the compound promotes the reaction [Ovalbumin results in increased leukocyte migration involved in inflammatory response], in Lung (PMID 29545090)
- 2-aminoethoxydiphenyl borate affects the reaction [the compound affects mitochondrial calcium ion homeostasis], in Muscle Fibers, Skeletal, Cell Line, Mitochondria (PMID 34453993)
- the compound affects mitochondrial calcium ion homeostasis, in Muscle Fibers, Skeletal, Cell Line, Mitochondria (PMID 34453993)
- the compound affects mitochondrial calcium ion homeostasis, in Myoblasts, Cell Line, Mitochondria (PMID 34453993)
- Ru 360 affects the reaction [the compound affects mitochondrial calcium ion homeostasis], in Muscle Fibers, Skeletal, Cell Line, Mitochondria (PMID 34453993)
- Ru 360 affects the reaction [the compound affects mitochondrial calcium ion homeostasis], in Myoblasts, Cell Line, Mitochondria (PMID 34453993)
- Ryanodine affects the reaction [the compound affects mitochondrial calcium ion homeostasis], in Muscle Fibers, Skeletal, Cell Line, Mitochondria (PMID 34453993)
- the compound inhibits the reaction [Calcium results in increased monoatomic cation channel activity], in Kidney Tubules, Collecting, Epithelium, Cell Line, Cilia (PMID 26290373)
- the compound inhibits the reaction [Calcium results in increased monoatomic cation channel activity], in Kidney Tubules, Collecting, Epithelium, Cell Line (PMID 26290373)
- the compound promotes the reaction [Ovalbumin results in increased mucus secretion], in Lung (PMID 29545090)
- [[oligomycin A co-treated with Deoxyglucose] results in increased negative regulation of ATP biosynthetic process] which results in decreased abundance of the compound, in Myocytes, Cardiac, Cell Line, Mitochondria (PMID 28942281)
- [[oligomycin A co-treated with Deoxyglucose] results in increased negative regulation of ATP biosynthetic process] which results in decreased abundance of the compound, in Myocytes, Cardiac, Cell Line, Cytosol (PMID 28942281)
- 3-nitropropionic acid inhibits the reaction [the compound results in increased negative regulation of cytochrome-c oxidase activity], in Corpus Striatum, Astrocytes, Cells, Cultured (PMID 19306371)
- the compound results in increased negative regulation of cytochrome-c oxidase activity, in Corpus Striatum, Astrocytes, Cells, Cultured (PMID 19306371)
- [[Aurintricarboxylic Acid results in increased negative regulation of hexokinase activity] which results in decreased phosphofructokinase activity] which results in decreased abundance of the compound, in Liver, Hepatocytes, Cells, Cultured (PMID 31974165)
- 2,4-Dinitrophenol inhibits the reaction [the compound results in increased negative regulation of inward rectifier potassium channel activity], in Myocytes, Cardiac, Cells, Cultured (PMID 11390963)
- Adenosine Monophosphate inhibits the reaction [the compound results in increased negative regulation of inward rectifier potassium channel activity], in Myocytes, Cardiac, Cells, Cultured (PMID 11390963)
- the compound results in increased negative regulation of inward rectifier potassium channel activity, in Myocytes, Cardiac, Cells, Cultured (PMID 11390963)
- AK1 gene mutant form inhibits the reaction [2,4-Dinitrophenol inhibits the reaction [the compound results in increased negative regulation of inward rectifier potassium channel activity]], in Myocytes, Cardiac, Cells, Cultured (PMID 11390963)
- AK1 gene mutant form inhibits the reaction [Adenosine Monophosphate inhibits the reaction [the compound results in increased negative regulation of inward rectifier potassium channel activity]], in Myocytes, Cardiac, Cells, Cultured (PMID 11390963)
- AK1 gene mutant form inhibits the reaction [P(1),P(5)-di(adenosine-5'-)pentaphosphate inhibits the reaction [2,4-Dinitrophenol inhibits the reaction [the compound results in increased negative regulation of inward rectifier potassium channel activity]]], in Myocytes, Cardiac, Cells, Cultured (PMID 11390963)

Compound: Adenosine Triphosphate (MeSH D000255)
